Type: synthetic organic

Targets:
ETB receptor [Ednrb] (antagonist; pKd 7.5; rat; PMID 8904635)
ETB receptor [EDNRB] (antagonist, selective; pKd 7.9-8.0; human; PMID 8904635)

Ligand: BQ788